MNXR119368: ent-cassa-12,15-diene hydroxylase

Reaction: ent-cassa-12,15-diene + a reduced flavin + O2 = ent-cassa-12,15-dien-3beta-ol + an oxidized flavin + H2O
Not balanced or not checked.
Compounds:
- ent-cassa-12,15-diene (MNXM1107104; chebi:50060), C20H32, charge 0, SMILES C=CC1=CC[C@@H]2[C@H](CC[C@@H]3C(C)(C)CCC[C@@]23C)[C@@H]1C
- a reduced flavin (MNXM728238; chebi:62787), C12H11N4O2*, charge 0, SMILES [*]N1C2=CC(C)=C(C)C=C2NC2=C1NC(=O)NC2=O
- O2 (MNXM735438; chebi:15379), O2, charge 0, SMILES O=O
- ent-cassa-12,15-dien-3beta-ol (MNXM125262; metacycM:CPD-16689), C20H32O, charge 0, SMILES C=CC1=CC[C@@H]2[C@H](CCC3C(C)(C)[C@H](O)CC[C@]32C)[C@@H]1C
- an oxidized flavin (MNXM729100; chebi:60531), C12H8N4O2*, charge -1, SMILES [*]N1C2=CC(C)=C(C)C=C2N=C2C(=O)[N-]C(=O)N=C21
- H2O (WATER; mnx:WATER), H2O, charge 0, SMILES [H]O[H]
EC numbers: 1.14.14

The same reaction in each source database:
- MetaCyc RXN-15444 (ent-cassa-12,15-diene hydroxylase): ent-cassa-12,15-diene + a reduced [NADPH-hemoprotein reductase] + dioxygen => ent-cassa-12,15-dien-3beta-ol + an oxidized [NADPH-hemoprotein reductase] + H2O
